One subsystem of OptFlux repository model iRsp1095, a genome-scale metabolic model of an organism that the file does not name: 7 reactions.

reaction | equation | compartment | EC | gene rule | PMID
succinyl-diaminopimelate desuccinylase | N-Succinyl-LL-2,6-diaminoheptanedioate + H2O <-> Succinate + LL-2,6-Diaminoheptanedioate | cytosol | - | - | -
diaminopimelate epimerase | LL-2,6-Diaminoheptanedioate <-> meso-2,6-Diaminoheptanedioate | cytosol | - | - | -
diaminopimelate decarboxylase | H + meso-2,6-Diaminoheptanedioate -> L-Lysine + CO2 | cytosol | - | - | -
2,3,4,5-tetrahydropyridine-2,6-carboxylate N-succinyltransferase | Succinyl-CoA + H2O + 2,3,4,5-Tetrahydrodipicolinate <-> N-Succinyl-2-L-amino-6-oxoheptanedioate + CoA | cytosol | - | - | -
aspartate-semialdehyde dehydrogenase | Orthophosphate + L-Aspartate4-semialdehyde + NADP <-> H + NADPH + 4-Phospho-L-aspartate | cytosol | - | - | -
dihydrodipicolinate reductase | 2,3,4,5-Tetrahydrodipicolinate + NAD <-> H + NADH + L-2,3-Dihydrodipicolinate | cytosol | - | - | -
dihydrodipicolinate synthase | L-Aspartate4-semialdehyde + Pyruvate -> H + 2 H2O + L-2,3-Dihydrodipicolinate | cytosol | - | - | -

Subsystem: Lysine biosynthesis